SynGO synapse annotation of Rpl36a
GO-CAM causal activity model. Organism: Mus musculus.
Rationale: Suppl. Table S1 row 3394. Experimental description: "In-depth protein profiling of the postsynaptic density from mouse hippocampus using data-independent acquisition proteomics."

Annotated activities:
1. activity of Rpl36a [PMID 25211037]
   occurs in: synapse (part of hippocampal formation) [PMID 25211037]

Gene products: Rpl36a